MNXR184202: dipeptidyl-peptidase I

Reaction: Peptides-holder + H(+) + DIPEPTIDES = Dipeptidyl-Peptidase-I-Substrates + H2O
Mass and charge balanced.
EC numbers: 3.4.14.1 (dipeptidyl-peptidase I)

The same reaction in each source database:
- ModelSEED rxn41704: H2O + Dipeptidyl-Peptidase-I-Substrates = H+ + DIPEPTIDES + Peptides-holder
